Pathway figure: Proposed mechanisms of Marantodes pumilum (MP) effects on bone metabolism and osteoprotection
Paper: The Pharmacological Potential of Marantodes pumilum: A Comprehensive Review of Its Medicinal Properties. Siti Hajar Adam, et al. Int J Mol Sci. 2025 Jul;26(13). PMC12249507, F4

Caption: Proposed mechanisms of Marantodes pumilum (MP) effects on bone metabolism and osteoprotection. The pathway diagram summarises how MP extracts influence bone formation, resorption, and oxidative stress based on preclinical studies, showing interactions between osteoblast differentiation, osteoclast activity, and antioxidant pathways. Abbreviations: HSC, hematopoietic stem cell; RANK, receptor activator of nuclear factor kappa-B; WNT3A, wingless-related integration site 3A; DVL, dishevelled; LRP-5, low-density lipoprotein receptor-related protein 5; RANKL, receptor activator of nuclear factor kappa-B ligand; BMP-2, bone morphogenetic protein 2; OSX, osterix; OPG, osteoprotegerin; OCN, osteocalcin; SOD, superoxide dismutase; CAT, catalase; GPX, glutathione peroxidase; MDA, malondialdehyde; ER, oestrogen receptor. Arrows: ↑ increase, ↓ decrease
